Schema outlining the light and circadian signaling pathway in pregnancy
Light and Circadian Signaling Pathway in Pregnancy: Programming of Adult Health and Disease. Chien-Ning Hsu, et al. Int J Mol Sci. 2020 Mar;21(6):2232. PMC7139376, F1

Schema outlining the light and circadian signaling pathway in pregnancy. The retinohypothalamic tract transmits light from the eyes to the suprachiasmatic nucleus (SCN). In the pineal gland, melatonin synthesis follows a rhythm driven by the SCN. Melatonin has pleiotropic biological function whereby it regulates pregnancy and fetal development. The SCN also stimulates the release of glucocorticoids (GCs) in the adrenal gland in a light-dependent manner. GC signaling is crucial for fetal development. The circadian clock system consists of central and peripheral clocks, which are coordinated to produce daily rhythms. The molecular mechanisms responsible for the generation of the rhythmicity within the SCN and peripheral clocks are regulated by interactive transcriptional–translational feedback loops between the clock genes, including Per1, Per1, Cry1, Cry2, CLOCK, BMAL1, Rev-erbα, and CK1ε, and their protein products. The cellular circadian clock consists of positive and negative interlinked regulatory limbs. CLOCK and BMAL1 form a heterodimer that positively activates the rhythmic expression of Per, Cry, and Rev-erbα genes. The negative limb includes the PER and CRY proteins. After nuclear translocation of both proteins, the PER:CRY complex interacts with the CLOCK:BMAL1 heterodimer and inhibits CLOCK:BMAL1-mediated transcription. The regulation of Bmal1 transcription is mediated mostly by REV-ERBα. The SCN and peripheral clocks operate with similar components and share a similar molecular core clock mechanism. Circadian signals can transfer from mother to fetus. The rhythms of melatonin and GCs provide synchronization signals for peripheral clocks. The interactions between light, the circadian clock, and the circadian signals melatonin and GCs in pregnancy ultimately impact the health of the mother and offspring.

Automatic matches of the figure's words to Homo sapiens gene names (unchecked): TNFSF14, CLOCK
